# Suspensaside
KEGG compound C10499

## Properties
Formula: C29H36O16
Exact mass: 640.2003
Mol weight: 640.58

## Cross-references
CAS: 84213-44-5
PubChem: 12682
ChEBI: 27917
KNApSAcK: C00002781
J-GLOBAL: J51.503E
